Reaction: Tetradecadienoyl Coenzyme A [side 1] = Tetradecadienoyl Coenzyme A [side 2]
Mass and charge balanced. Transport between compartments.
Compounds:
- Tetradecadienoyl Coenzyme A (MNXM1094279; biggM:tetdec2coa)

The same reaction in each source database:
- BiGG: Tetradecadienoyl Coenzyme A [model boundary] = Tetradecadienoyl Coenzyme A [cytosol]

Names: Sink for Tetradecadienoyl Coenzyme A

Source identifiers: BiGG SK_tetdec2coa_c
MetaNetX MNXR162677
